Doxylamine
Homo sapiens, Comparative Toxicogenomics Database, MeSH D004319

Doxylamine results in decreased activity of protein:
- ABCB4 (PMID 28437613)

Interactions in context:
- Doxylamine binds to and results in increased activity of NR1I3 protein alternative form (PMID 20869355)
